slc39a10 (ZFIN:ZDB-GENE-040426-1157)
GO-CAM causal activity model. Organism: Danio rerio.

Annotated activities:
- slc39a10 acts causally upstream of or within zinc ion transport [direct assay: PMID 18477665]
- slc39a10 acts causally upstream of or within epiboly involved in gastrulation with mouth forming second [mutant phenotype: PMID 27274087]
- slc39a10 acts causally upstream of or within response to zinc ion [direct assay: PMID 18477665]
- slc39a10 has zinc ion transmembrane transporter activity [sequence similarity: PMID 16500426]